8 reactions in ModelSEED biochemistry, ordered through shared intermediates.

1. NADPH + O2 + H+ + Formononetin => H2O + NADP + Calycosin
  formononetin,NADPH:oxygen oxidoreductase (3'-hydroxylating), rxn02156; EC 1.14.13.52
2. S-Adenosyl-L-methionine + Calycosin <=> S-Adenosyl-homocysteine + H+ + 7-hydroxy-4'5'-dimethoxyisoflavone
  RXN-9052.c, rxn25331; EC 2.1.1.-
3. 7-hydroxy-4'5'-dimethoxyisoflavone => 2',7-dihydroxy-4',5'-dimethoxyisoflavone
  RXN-9053.c, rxn25332
4. S-Adenosyl-L-methionine + 2',7-dihydroxy-4',5'-dimethoxyisoflavone <=> S-Adenosyl-homocysteine + H+ + 7-Hydroxy-2',4',5'-trimethoxyisoflavone
  RXN-9056.c, rxn25334
5. H+ + 7-Hydroxy-2',4',5'-trimethoxyisoflavone => 9-Demethylmunduserone
  R07736, rxn07550
6. rot-2'-enonate => 9-Demethylmunduserone
  RXN-9058.c, rxn25335
7. O2 + Formononetin + Reduced flavin <=> H2O + H+ + Calycosin + Flavin
  unnamed reaction, rxn47444
8. S-Adenosyl-L-methionine + Calycosin => S-Adenosyl-homocysteine + 2',7-dihydroxy-4',5'-dimethoxyisoflavone
  RXN-9054.c, rxn25333

The MetaCyc pathway above is rot-2'-enonate biosynthesis.
Classes: Rotenoid Biosynthesis; Isoflavonoid Biosynthesis; Flavonoid Biosynthesis; Phenylpropanoid Derivative Biosynthesis; Secondary Metabolite Biosynthesis